# Lin-7 homolog B (gene LIN7B, UniProt Q2KIB6, BMDBP02105)

Organism: Bos taurus
Type: enzyme
General function: Involved in protein binding
Specific function: Plays a role in establishing and maintaining the asymmetric distribution of channels and receptors at the plasma membrane of polarized cells. Forms membrane-associated multiprotein complexes that may regulate delivery and recycling of proteins to the correct membrane domains. The tripartite complex composed of LIN7 (LIN7A, LIN7B or LIN7C), CASK and APBA1 may have the potential to couple synaptic vesicle exocytosis to cell adhesion in brain. Ensures the proper localization of GRIN2B (subunit 2B of the NMDA receptor) to neuronal postsynaptic density and may function in localizing synaptic vesicles at synapses where it is recruited by beta-catenin and cadherin. Required to localize Kir2 channels, GABA transporter (SLC6A12) and EGFR/ERBB1, ERBB2, ERBB3 and ERBB4 to the basolateral membrane of epithelial cells. May increase the amplitude of ASIC3 acid-evoked currents by stabilizing the channel at the cell surface (By similarity).

## Associated metabolites
Gamma-Aminobutyric acid; N-Methyl-D-aspartic acid